A lipid-related gene of Mus musculus (LIPID MAPS Proteome Database).

Function: B-FABP could be involved in the transport of a so far unknown hydrophobic ligand with potential morphogenic activity during CNS development. It is required for the establishment of the radial glial fiber system in developing brain, a system that is necessary for the migration of immature neurons to establish cortical layers.
Similarity: Belongs to the calycin superfamily. Fatty-acid binding protein (FABP) family. {ECO:0000305}.
Subcellular Location: Cytoplasm.
Tissue Specificity: Expressed in brain and other neural tissues.
KEGG pathways: PPAR signaling pathway
GO function: fatty acid binding (TAS); transporter activity (IEA)
GO process: cell proliferation in forebrain (IMP); epithelial cell proliferation (IEA); neurogenesis (IMP); prepulse inhibition (IMP); startle response (IMP)
GO component: cell body (IDA); cell projection (IDA); cytosol (TAS); neuronal cell body (IDA); nucleus (IEA)
Domains: Calycin; Calycin-like; Cytosolic fatty-acid binding; Lipocalin/cytosolic fatty-acid binding domain

Together, these records describe Fabp7, fatty acid binding protein 7, brain (Mus musculus).